Category: Skin tumors
Organism: Homo sapiens
Source: UniProt tissue, tissue

Members (3):
1. ADAMTSL3, FNDC1, TRPM8